tetrachlorodian
Danio rerio, Comparative Toxicogenomics Database, MeSH C041181

Tetrachlorodian results in increased activity of protein:
- pparg (PMID 24591153)

Interactions in context:
- tetrachlorodian inhibits the reaction [[6-fluorotestosterone co-treated with Norgestrel] binds to and results in increased activity of AR protein] (PMID 33049310)
- tetrachlorodian binds to and results in increased activity of ESR2A protein (PMID 33049310)
- tetrachlorodian binds to and results in increased activity of ESR2B protein (PMID 33049310)
- tetrachlorodian binds to and results in increased activity of PPARG protein (PMID 21561829)
- tetrachlorodian binds to and results in increased activity of THRAA protein (PMID 33049310)
- tetrachlorodian analog inhibits the reaction [Triiodothyronine binds to THRB protein] (PMID 29409039)
- tetrachlorodian binds to and results in increased activity of THRB protein (PMID 33049310)

Effects on cell and tissue processes:
- tetrachlorodian affects lipid homeostasis, in Embryo, Nonmammalian (PMID 24591153)
- 4-(6-bromo-1,3-benzodioxol-5-yl)-3a,4,5,9b-3H-cyclopenta(c)quinoline inhibits the reaction [tetrachlorodian results in decreased oocyte maturation], in Oocytes (PMID 26490843)
- RTKI cpd inhibits the reaction [tetrachlorodian results in decreased oocyte maturation], in Oocytes (PMID 26490843)
- tetrachlorodian results in decreased oocyte maturation, in Oocytes (PMID 26490843)
